1,4-dihydroxy-2-naphthoate biosynthesis in Bacillus anthracis

Class: Quinol/quinone metabolism

Sub-pathway: 1,4-dihydroxy-2-naphthoate from chorismate
Step 2 of 7: 2-succinyl-5-enolpyruvyl-6-hydroxy-3-cyclohexene-1-carboxylate synthase, gene menD (BA_5111), UniProt Q81K94, EC 2.2.1.9
  isochorismate + 2-oxoglutarate + H(+) = 5-enolpyruvoyl-6-hydroxy-2-succinyl-cyclohex-3-ene-1-carboxylate + CO2 [RHEA:25593]
  Cofactors: Mg(2+), Mn(2+), thiamine diphosphate
  Function: Catalyzes the thiamine diphosphate-dependent decarboxylation of 2-oxoglutarate and the subsequent addition of the resulting succinic semialdehyde-thiamine pyrophosphate anion to isochorismate to yield 2-succinyl-5-enolpyruvyl-6-hydroxy-3-cyclohexene-1-carboxylate (SEPHCHC).
  Evidence for the pathway: by sequence model
Step 5 of 7: 2-succinylbenzoate--CoA ligase, gene menE (BA_5108), UniProt Q81K97, EC 6.2.1.26
  2-succinylbenzoate + ATP + CoA = 2-succinylbenzoyl-CoA + AMP + diphosphate [RHEA:17009]
  Function: Converts 2-succinylbenzoate (OSB) to 2-succinylbenzoyl-CoA (OSB-CoA).
  Evidence for the pathway: by sequence model
